EC 2.7.11.22: cyclin-dependent kinase (BRENDA) (part 12 of 23)

Inhibitors (-) (continued):
- roscovitine; Caenorhabditis elegans, Canis lupus familiaris, Danio rerio, Doryteuthis pealeii, Drosophila melanogaster, Mus musculus, Rattus norvegicus, Saccharomyces cerevisiae, Sus scrofa, Homo sapiens, Xenopus laevis, Gallus gallus, Oryza sativa [Kesavapany 2004, Furet 2003, D'Angiolella 2003, Li 2003b, VanderWel 2005, Zhu 2005, Davido 2003, Zhen 2004, Hahn 2005, Hisanaga 2003, Yamaguchi 2003, Fu 2004, Bayart 2006, Avraham 2007, Kino 2007, Pareek 2006, Ali 2009, Jhou 2009, Mohapatra 2009, Liberal 2012, Vymetalova 2016]
- roscovitine (0.015 mM); Rattus norvegicus [Hsiao 2008]
- roscovitine (0.02 mM); Homo sapiens [Sanchez 2007]
- roscovitine (0.02 mM, potent Cdk5 inhibitor); Homo sapiens, Mus musculus [Paoletti 2008]
- roscovitine (0.05 mM); Rattus norvegicus [Saito 2007]
- roscovitine (93% inhibition of CDK2 at 0.01 mM); Homo sapiens [Bain 2003]
- roscovitine (Cdk5 inhibition induces neurotransmitter release in vivo); Homo sapiens [Kesavapany 2004]
- roscovitine (Cdk5-p39 is inhibited by roscovitine at concentrations nearly identical to those that inhibit Cdk5-p35); Homo sapiens [Hisanaga 2010]
- roscovitine (added at 24 h after human cytomegalovirus infection affects the accumulation of specific virus-encoded proteins); Homo sapiens [Sanchez 2006]
- roscovitine (binds to the ATP binding pocket of Cdk2, preventing phosphate transfer from ATP to the protein substrate); Homo sapiens [Moore 2007]
- roscovitine (blocks the motility of prostate cancer cells in a wound healing assay); Homo sapiens [Strock 2006]
- roscovitine (competitive inhibitor); Homo sapiens [Chen 2013]
- roscovitine (complete inhibition of T231 phosphorylation by 25-Cdk5 kinase complex); Homo sapiens [Hamdane 2003]
- roscovitine (decreases by ca. 30% the phosphorylation of parkin); Homo sapiens [Avraham 2007]
- roscovitine (inhibition in vitro and in vivo); Homo sapiens [Bukczynska 2004]
- roscovitine (inhibition of CDK5); Rattus norvegicus [Darios 2005]
- roscovitine (inhibition of IE63 protein phosphorylation at Ser224 leads to exclusive localization of IE63 protein in the host nucleus); Chlorocebus aethiops [Habran 2005]
- roscovitine (inhibits Cdk2 activity which inhibits also the progesterone receptor activity in vivo); Homo sapiens [Narayanan 2005]
- roscovitine (inhibits Cdk5 activity, including the p35 phosphorylation activity); Mus musculus [Wei 2005]
- roscovitine (seliciclib); Homo sapiens [Wang 2008a]
- roscovitine (specific cyclin-dependent kinase inhibitor, inhibits cdk1, cdk2, cdk5, cdk7, and cdk9, no proteasome-dependent inhibition, time course of inhibition after treatment of infected cells in vivo, effects on viral replication, overview); Homo sapiens [Sanchez 2004]
- roscovitine (specific inhibitor of CDK1, CDK1, CDK5, CDK7, and CDK9); Homo sapiens, Mus musculus [Lewis 2008]
- RXL motif-containing peptide (addition of this peptide significantly reduces substrate phosphorylation by cyclin E-CDK2 and cyclin D2-CDK6); Homo sapiens [Cuomo 2011]
- SCH-727965; Homo sapiens [Vymetalova 2016]
- shRNA (cdk5 shRNA is able to efficiently inhibit the expression of endogenous cdk5); Homo sapiens [Yang 2006]
- Sic1 (Cdk inhibitor, double-strand break is not efficiently repaired); Saccharomyces cerevisiae [Enders 2006]
- simvastatin (inhibition of CDK2); Homo sapiens, Mus musculus, Rattus norvegicus [Andres 2004]
- siRNA (blocks the motility of prostate cancer cells in a wound healing assay); Homo sapiens [Strock 2006]
- siRNA (decreases by ca. 35% the phosphorylation of parkin); Homo sapiens [Avraham 2007]
- siRNA (inhibition of Cdk2, induces phosphorylation of ataxia-telangiectasia mutated substrates); Homo sapiens [Enders 2006]
- siRNA (knock down of Cdk2); Homo sapiens [Moore 2007]
- siRNA (knockdown of cdk5, results in a reduction in primary sensory neurons of the trigeminal ganglia of the peripheral nervous system, 80% loss of cdk5 protein in 10 hpf embryos); Danio rerio [Kanungo 2007]
- siRNA (knocking down of PFTK1 expression in SH-SY5Y cells, causes cell cycle arrest at G1); Homo sapiens [Shu 2007]
- SNS-032; Homo sapiens [Wang 2008a, Albert 2014]
- SNS-032 (formerly known as BMS-387032, SNS-032 exhibits potent and selective inhibitory activity against Cdk2, Cdk7, and Cdk9); Homo sapiens [Chen 2009]
- staurosporine; Homo sapiens [Lawrie 1997, Furet 2003]
- staurosporine (potent inhibitor of CDK1/cyclin B); Homo sapiens [Leitch 2009]
- SU-9516; Homo sapiens [Leitch 2009]
- SU9516; Homo sapiens [Uchiyama 2010]
- SU9516 (inhibition in vitro and in vivo); Homo sapiens [Bukczynska 2004]
- TAACS (five amino-acid peptide inhibitor that is directed toward a noncatalytic binding pocket and which disrupts the cdk2/cyklin E complex); Homo sapiens [Chen 2008b]
- TAALD (five amino-acid peptide inhibitor that is directed toward a noncatalytic binding pocket and which disrupts the cdk2/cyklin E complex); Homo sapiens [Chen 2008b]
- TAALE (five amino-acid peptide inhibitor that is directed toward a noncatalytic binding pocket and which disrupts the cdk2/cyklin E complex); Homo sapiens [Chen 2008b]
- TAALS (disrupts the cdk2/cyclin E complex); Homo sapiens [Chen 2008b]
- THZ1; Homo sapiens [Mbonye 2018]
- tranilast (inhibition of CDK2 and CDK4); Homo sapiens, Mus musculus, Rattus norvegicus [Andres 2004]
- tumour suppressor p16INK4a; Homo sapiens [Russo 1998]
- UCN-01; Homo sapiens [VanderWel 2005]
- variolin B; Homo sapiens [Wang 2008a]
- Wee1 (Cdk1 inhibitor); Homo sapiens [Sanchez 2003]

Ki:
- 0.000006 mM for NU6102; Homo sapiens [Marchetti 2007]
- 0.000023 mM for (5Z)-2-[[(1R,2S)-2-phenylcyclopropyl]amino]-5-(quinolin-6-ylmethylidene)-1,3-thiazol-4(5H)-one; Homo sapiens [Chen 2007]
- 0.000035 mM for (5Z)-5-(quinolin-6-ylmethylidene)-2-[(thiophen-2-ylmethyl)amino]-1,3-thiazol-4(5H)-one; Homo sapiens [Chen 2007]
- 0.000038 mM for (5Z)-2-[(2-bromobenzyl)amino]-5-(quinolin-6-ylmethylidene)-1,3-thiazol-4(5H)-one; Homo sapiens [Chen 2007]
- 0.000045 mM for (5Z)-5-(quinolin-6-ylmethylidene)-2-[(2-thiophen-2-ylethyl)amino]-1,3-thiazol-4(5H)-one; Homo sapiens [Chen 2007]
- 0.000046 mM for (5Z)-2-[[2-(2-chlorophenyl)ethyl]amino]-5-(quinolin-6-ylmethylidene)-1,3-thiazol-4(5H)-one; Homo sapiens [Chen 2007]
- 0.000052 mM for (5Z)-2-[(2-chlorobenzyl)amino]-5-(quinolin-6-ylmethylidene)-1,3-thiazol-4(5H)-one; Homo sapiens [Chen 2007]
- 0.00006 mM for (5Z)-2-[(2-phenylethyl)amino]-5-(quinolin-6-ylmethylidene)-1,3-thiazol-4(5H)-one; Homo sapiens [Chen 2007]
- 0.00006 mM for (5Z)-2-[[2-(3-fluorophenyl)ethyl]amino]-5-(quinolin-6-ylmethylidene)-1,3-thiazol-4(5H)-one; Homo sapiens [Chen 2007]
- 0.000062 mM for (5Z)-2-[[2-(4-fluorophenyl)ethyl]amino]-5-(quinolin-6-ylmethylidene)-1,3-thiazol-4(5H)-one; Homo sapiens [Chen 2007]
- 0.000063 mM for (5Z)-2-[[2-(2-methoxyphenyl)ethyl]amino]-5-(quinolin-6-ylmethylidene)-1,3-thiazol-4(5H)-one; Homo sapiens [Chen 2007]
- 0.000086 mM for (5Z)-2-[(2-methoxybenzyl)amino]-5-(quinolin-6-ylmethylidene)-1,3-thiazol-4(5H)-one; Homo sapiens [Chen 2007]
- 0.000087 mM for (5Z)-2-[[2-(2-ethoxyphenyl)ethyl]amino]-5-(quinolin-6-ylmethylidene)-1,3-thiazol-4(5H)-one; Homo sapiens [Chen 2007]
- 0.000089 mM for (5Z)-5-(quinolin-6-ylmethylidene)-2-(thiophen-2-ylmethyl)-1,3-thiazol-4(5H)-one; Homo sapiens [Chen 2007]
- 0.00012 mM for (5Z)-2-[[2-(2-fluorophenyl)ethyl]amino]-5-(quinolin-6-ylmethylidene)-1,3-thiazol-4(5H)-one; Homo sapiens [Chen 2007]
- 0.00013 mM for (5Z)-2-[[2-(3-chlorophenyl)ethyl]amino]-5-(quinolin-6-ylmethylidene)-1,3-thiazol-4(5H)-one; Homo sapiens [Chen 2007]
- 0.00015 mM for (5Z)-2-(benzylamino)-5-(quinolin-6-ylmethylidene)-1,3-thiazol-4(5H)-one; Homo sapiens [Chen 2007]
- 0.00023 mM for (5Z)-2-[[(1R)-1-benzyl-2-hydroxyethyl]amino]-5-(quinolin-6-ylmethylidene)-1,3-thiazol-4(5H)-one; Homo sapiens [Chen 2007]
- 0.00024 mM for (5Z)-2-[(3-phenylpropyl)amino]-5-(quinolin-6-ylmethylidene)-1,3-thiazol-4(5H)-one; Homo sapiens [Chen 2007]
- 0.00027 mM for (5Z)-2-(cyclopropylamino)-5-(quinolin-6-ylmethylidene)-1,3-thiazol-4(5H)-one; Homo sapiens [Chen 2007]
- 0.00027 mM for (5Z)-2-(methylamino)-5-(quinolin-6-ylmethylidene)-1,3-thiazol-4(5H)-one; Homo sapiens [Chen 2007]
- 0.00028 mM for (5Z)-2-[(2-pyridin-2-ylethyl)amino]-5-(quinolin-6-ylmethylidene)-1,3-thiazol-4(5H)-one; Homo sapiens [Chen 2007]
- 0.00031 mM for (5Z)-2-(butylamino)-5-(quinolin-6-ylmethylidene)-1,3-thiazol-4(5H)-one; Homo sapiens [Chen 2007]
- 0.00031 mM for (5Z)-2-[(pyridin-2-ylmethyl)amino]-5-(quinolin-6-ylmethylidene)-1,3-thiazol-4(5H)-one; Homo sapiens [Chen 2007]
- 0.00035 mM for (5Z)-2-[[(1R)-2-hydroxy-1-phenylethyl]amino]-5-(quinolin-6-ylmethylidene)-1,3-thiazol-4(5H)-one; Homo sapiens [Chen 2007]
- 0.00039 mM for (5Z)-2-[(3-hydroxy-2-phenylpropyl)amino]-5-(quinolin-6-ylmethylidene)-1,3-thiazol-4(5H)-one; Homo sapiens [Chen 2007]
- 0.00039 mM for (5Z)-2-[[2-(4-methoxyphenyl)ethyl]amino]-5-(quinolin-6-ylmethylidene)-1,3-thiazol-4(5H)-one; Homo sapiens [Chen 2007]
- 0.00041 mM for (5Z)-2-[[2-(4-chlorophenyl)ethyl]amino]-5-(quinolin-6-ylmethylidene)-1,3-thiazol-4(5H)-one; Homo sapiens [Chen 2007]
- 0.00058 mM for (5Z)-2-[[(1S)-2-hydroxy-1-phenylethyl]amino]-5-(quinolin-6-ylmethylidene)-1,3-thiazol-4(5H)-one; Homo sapiens [Chen 2007]
- 0.00064 mM for (5Z)-2-[[2-(4-bromophenyl)ethyl]amino]-5-(quinolin-6-ylmethylidene)-1,3-thiazol-4(5H)-one; Homo sapiens [Chen 2007]
- 0.00104 mM for (5Z)-2-[(2,6-dichlorobenzyl)amino]-5-(quinolin-6-ylmethylidene)-1,3-thiazol-4(5H)-one; Homo sapiens [Chen 2007]
- 0.0013 mM for NU6027; Homo sapiens [Marchetti 2007]
- 0.002 mM for (5Z)-2-(methoxyamino)-5-(quinolin-6-ylmethylidene)-1,3-thiazol-4(5H)-one (Ki above 0.002 mM); Homo sapiens [Chen 2007]
- 0.002 mM for (5Z)-2-(phenylamino)-5-(quinolin-6-ylmethylidene)-1,3-thiazol-4(5H)-one (Ki above 0.002 mM); Homo sapiens [Chen 2007]
- 0.002 mM for (5Z)-2-[[(1R)-2-methoxy-1-phenylethyl]amino]-5-(quinolin-6-ylmethylidene)-1,3-thiazol-4(5H)-one (Ki above 0.002 mM); Homo sapiens [Chen 2007]
- 0.002 mM for (5Z)-2-[[(1S)-1-benzyl-2-hydroxyethyl]amino]-5-(quinolin-6-ylmethylidene)-1,3-thiazol-4(5H)-one; Homo sapiens [Chen 2007]
- 0.002 mM for (5Z)-2-[methyl(thiophen-2-ylmethyl)amino]-5-(quinolin-6-ylmethylidene)-1,3-thiazol-4(5H)-one (Ki above 0.002 mM); Homo sapiens [Chen 2007]
- 0.012 mM for NU2058; Homo sapiens [Marchetti 2007]

IC50:
- 0.0000003 mM for N-[(3R)-1-[4-[(5-fluoro-6,8-dimethyl-5,6-dihydroimidazo[1',5':1,2]pyrido[3,4-d]pyrimidin-2-yl)amino]phenyl]pyrrolidin-3-yl]acetamide (with isozyme CDK2, IC50 above 0.0000003 mM); Homo sapiens [Finlay 2008]
- 0.0000005 mM for N-(1-[4-[(5-fluoro-6,8-dimethyl-5,6-dihydroimidazo[1',5':1,2]pyrido[3,4-d]pyrimidin-2-yl)amino]phenyl]azetidin-3-yl)acetamide (with isozyme CDK2); Homo sapiens [Finlay 2008]
- 0.0000007 mM for 4-(6-amino-4-cyclohexylmethoxy-5-nitrosopyrimidin-2-ylamino)-N-(2-hydroxyethyl)benzenesulfonamide; Homo sapiens [Marchetti 2007]
- 0.0000008 mM for 4-(6-amino-4-cyclohexylmethoxy-5-nitrosopyrimidin-2-ylamino)-N-(2,3-dihydroxypropyl)-benzenesulfonamide; Homo sapiens [Marchetti 2007]
- 0.000001 mM for 1-methyl-8-[[1-(methylsulfonyl)piperidin-4-yl]amino]-4,5-dihydro-1H-pyrazolo[4,3-h]quinazoline-3-carboxamide (pH 7.5, 30°C); Homo sapiens [Traquandi 2010]
- 0.000001 mM for 1-methyl-8-[[1-(phenylcarbonyl)piperidin-4-yl]amino]-4,5-dihydro-1H-pyrazolo[4,3-h]quinazoline-3-carboxamide (pH 7.5, 30°C); Homo sapiens [Traquandi 2010]
- 0.000001 mM for 3-isopropyl-5-(2-hydroxy-2-methylpropyl)amino-7-[4-(2-pyridyl)benzyl]amino-1(2)H-pyrazolo[4,3-d]pyrimidine (isoform CDK5, at pH 7.5, temperature not specified in the publication); Homo sapiens [Vymetalova 2016]
- 0.000001 mM for 4-(6-amino-4-cyclohexylmethoxy-5-nitrosopyrimidin-2-ylamino)-benzenesulfonamide; Homo sapiens [Marchetti 2007]
- 0.000001 mM for N-(2-methoxyethyl)-4-([4-[2-methyl-1-(1-methylethyl)-1H-imidazol-5-yl]pyrimidin-2-yl]amino)benzenesulfonamide (with isozyme CDK2); Homo sapiens [Anderson 2008]
- 0.0000013 mM for 4-[[4-amino-6-(cyclohexylmethoxy)-5-nitrosopyrimidin-2-yl]amino]-N-(2-hydroxypropyl)benzenesulfonamide (with isozyme CDK2); Homo sapiens [Marchetti 2007]
- 0.0000014 mM for SNS-032 (isoform CDK9, at pH 7.5 and 37°C); Homo sapiens [Albert 2014]
- 0.000002 mM for 4-[(4-imidazo[1,2-a]pyridin-3-ylpyrimidin-2-yl)amino]benzenesulfonamide (with isozyme CDK2); Homo sapiens [Anderson 2008]
- 0.000002 mM for 8-(cyclopentylamino)-1-methyl-4,5-dihydro-1H-pyrazolo[4,3-h]quinazoline-3-carboxamide (pH 7.5, 30°C); Homo sapiens [Traquandi 2010]
- 0.000002 mM for 8-[(1-acetylpiperidin-4-yl)amino]-1-methyl-4,5-dihydro-1H-pyrazolo[4,3-h]quinazoline-3-carboxamide (pH 7.5, 30°C); Homo sapiens [Traquandi 2010]
- 0.000002 mM for N-1-dimethyl-8-[[1-(methylsulfonyl)piperidin-4-yl]amino]-4,5-dihydro-1H-pyrazolo[4,3-h]quinazoline-3-carboxamide (pH 7.5, 30°C); Homo sapiens [Traquandi 2010]
- 0.0000022 mM for NU6027; Homo sapiens [Marchetti 2007]
- 0.000003 mM for 1-methyl-8-[[1-(phenylcarbonyl)piperidin-4-yl]amino]-4,5-dihydro-1H-pyrazolo[4,3-h]quinazoline-3-carboxamide (pH 7.5, 30°C); Homo sapiens [Traquandi 2010]
- 0.000003 mM for 4-[(4-imidazo[1,2-b]pyridazin-3-ylpyrimidin-2-yl)amino]-N-methylbenzenesulfonamide (with isozyme CDK2); Homo sapiens [Anderson 2008]
- 0.000003 mM for 4-[[4-(1,2-dimethyl-1H-imidazol-5-yl)pyrimidin-2-yl]amino]-N-methylbenzenesulfonamide (with isozyme CDK2); Homo sapiens [Anderson 2008]
- 0.000003 mM for 4-[[4-(1-cyclopentyl-2-methyl-1H-imidazol-5-yl)pyrimidin-2-yl]amino]-N-(2-methoxyethyl)benzenesulfonamide (with isozyme CDK2, IC50 less than 0.000003 mM); Homo sapiens [Anderson 2008]
- 0.000003 mM for 6,8-dimethyl-N-[4-[4-(methylsulfonyl)piperazin-1-yl]phenyl]-5,6-dihydroimidazo[1',5':1,2]pyrido[3,4-d]pyrimidin-2-amine (with isozyme CDK2, IC50 less than 0.000003 mM); Homo sapiens [Finlay 2008]
- 0.000003 mM for N-(4-[4-[(2-methoxyethyl)sulfonyl]piperazin-1-yl]phenyl)-6,8-dimethyl-5,6-dihydroimidazo[1',5':1,2]pyrido[3,4-d]pyrimidin-2-amine (with isozyme CDK2, IC50 less than 0.000003 mM); Homo sapiens [Finlay 2008]
- 0.000003 mM for N-[4-(4-[[2-(dimethylamino)ethyl]sulfonyl]piperazin-1-yl)phenyl]-6,8-dimethyl-5,6-dihydroimidazo[1',5':1,2]pyrido[3,4-d]pyrimidin-2-amine (with isozyme CDK2); Homo sapiens [Finlay 2008]
- 0.000004 mM for 1-methyl-8-[[1-(phenylsulfonyl)piperidin-4-yl]amino]-4,5-dihydro-1H-pyrazolo[4,3-h]quinazoline-3-carboxamide (pH 7.5, 30°C); Homo sapiens [Traquandi 2010]
- 0.000004 mM for 4-[[4-(1-ethyl-2-methyl-1H-imidazol-5-yl)pyrimidin-2-yl]amino]-N-(2-methoxyethyl)benzenesulfonamide (with isozyme CDK2); Homo sapiens [Anderson 2008]
- 0.000004 mM for 8-(cyclohexylamino)-1-methyl-4,5-dihydro-1H-pyrazolo[4,3-h]-quinazoline-3-carboxamide (pH 7.5, 30°C); Homo sapiens [Traquandi 2010]
- 0.000005 mM for 3-isopropyl-5(R)-(2-hydroxypropyl)amino-7-[4-(2-pyridyl)benzyl]amino-1(2)H-pyrazolo[4,3-d]pyrimidine (isoform CDK5, at pH 7.5, temperature not specified in the publication); Homo sapiens [Vymetalova 2016]
- 0.000005 mM for 3-isopropyl-5-(N-morpholinyl)-7-[4-(2-pyridyl)benzyl]amino-1(2)H-pyrazolo[4,3-d]pyrimidine (isoform CDK5, at pH 7.5, temperature not specified in the publication); Homo sapiens [Vymetalova 2016]
- 0.000005 mM for 8-(cyclopentylamino)-1-(2,2,2-trifluoroethyl)-4,5-dihydro-1Hpyrazolo[4,3-h]quinazoline-3-carboxamide (pH 7.5, 30°C); Homo sapiens [Traquandi 2010]
- 0.000005 mM for 8-(cyclopentylamino)-1-(4-sulfamoylphenyl)-4,5-dihydro-1Hpyrazolo[4,3-h]quinazoline-3-carboxamide (pH 7.5, 30°C); Homo sapiens [Traquandi 2010]
- 0.000005 mM for N-1-dimethyl-8-[[1-(methylsulfonyl)piperidin-4-yl]amino]-4,5-dihydro-1H-pyrazolo[4,3-h]quinazoline-3-carboxamide (pH 7.5, 30°C); Homo sapiens [Traquandi 2010]
- 0.0000052 mM for flavopiridol (isoform CDK9, at pH 7.5 and 37°C); Homo sapiens [Albert 2014]
- 0.000006 mM for 2-[(4-[4-[(5-fluoro-6,8-dimethyl-5,6-dihydroimidazo[1',5':1,2]pyrido[3,4-d]pyrimidin-2-yl)amino]phenyl]piperazin-1-yl)sulfonyl]-2-oxoethanol (with isozyme CDK2); Homo sapiens [Finlay 2008]
- 0.000006 mM for 4-[2-methyl-1-(1-methylethyl)-1H-imidazol-5-yl]-N-[4-(methylsulfonyl)phenyl]pyrimidin-2-amine (with isozyme CDK2); Homo sapiens [Anderson 2008]
- 0.000006 mM for 4-[[4-(1,2-dimethyl-1H-imidazol-5-yl)pyrimidin-2-yl]amino]-N-[3-(1-methylethoxy)propyl]benzenesulfonamide (with isozyme CDK2); Homo sapiens [Anderson 2008]
- 0.000006 mM for 4-chloro-N-(cis-3-[4-[(naphthalen-1-ylacetyl)amino]-1H-imidazol-1-yl]cyclobutyl)benzamide (pH 7.35, temperature not specified in the publication, inhibition of cdk5/p25); Homo sapiens [Malmstroem 2012]
- 0.000006 mM for 8-(cyclopentylamino)-1-(2,2,2-trifluoroethyl)-4,5-dihydro-1Hpyrazolo[4,3-h]quinazoline-3-carboxamide (pH 7.5, 30°C); Homo sapiens [Traquandi 2010]
- 0.000006 mM for 8-(cyclopentylamino)-1-(4-methoxyphenyl)-4,5-dihydro-1Hpyrazolo[4,3-h]quinazoline-3-carboxamide (pH 7.5, 30°C); Homo sapiens [Traquandi 2010]
- 0.000006 mM for flavopiridol (CDK9); Homo sapiens [Leitch 2009]
- 0.000006 mM for purvalanol B (CDK1); Homo sapiens [Leitch 2009]
- 0.000006 mM for purvalanol B (CDK5); Homo sapiens [Leitch 2009]
- 0.000006 mM for staurosporine (CDK1); Homo sapiens [Leitch 2009]
- 0.000007 mM for 1-(1-acetylpiperidin-4-yl)-8-(cyclopentylamino)-4,5-dihydro-1Hpyrazolo[4,3-h]quinazoline-3-carboxamide (pH 7.5, 30°C); Homo sapiens [Traquandi 2010]
- 0.000007 mM for 2-(3-bromophenyl)-N-[5-(1,1-dioxidoisothiazolidin-2-yl)-1H-indazol-3-yl]acetamide (with isozyme CDK2); Homo sapiens [Lee 2008]
- 0.000007 mM for 2-(4-bromophenyl)-N-[5-(1,1-dioxidoisothiazolidin-2-yl)-1H-indazol-3-yl]acetamide (with isozyme CDK2); Homo sapiens [Lee 2008]
- 0.000007 mM for N-[5-(1,1-dioxidoisothiazolidin-2-yl)-1H-indazol-3-yl]-2-(4-methylphenyl)acetamide (with isozyme CDK2); Homo sapiens [Lee 2008]
- 0.000007 mM for staurosporine (CDK2); Homo sapiens [Leitch 2009]
- 0.000008 mM for 3-isopropyl-5-(2-aminoethyl)amino-7-[4-(2-pyridyl)benzyl]amino-1(2)H-pyrazolo[4,3-d]pyrimidine (isoform CDK5, at pH 7.5, temperature not specified in the publication); Homo sapiens [Vymetalova 2016]
- 0.000008 mM for 4-[2-methyl-1-(1-methylethyl)-1H-imidazol-5-yl]-N-[4-(propylsulfonyl)phenyl]pyrimidin-2-amine (with isozyme CDK2); Homo sapiens [Anderson 2008]
- 0.000008 mM for 4-[[4-(1,2-dimethyl-1H-imidazol-5-yl)pyrimidin-2-yl]amino]-N-(2-methoxyethyl)benzenesulfonamide (with isozyme CDK2); Homo sapiens [Anderson 2008]
- 0.000008 mM for 5-fluoro-6,8-dimethyl-N-(4-morpholin-4-ylphenyl)-5,6-dihydroimidazo[1',5':1,2]pyrido[3,4-d]pyrimidin-2-amine (with isozyme CDK2); Homo sapiens [Finlay 2008]
- 0.000008 mM for 8-(cyclopentylamino)-1-(2-hydroxyethyl)-4,5-dihydro-1H-pyrazolo[4,3-h]quinazoline-3-carboxamide (pH 7.5, 30°C); Homo sapiens [Traquandi 2010]
- 0.000008 mM for N-[2-(dimethylamino)ethyl]-4-[(4-imidazo[1,2-b]pyridazin-3-ylpyrimidin-2-yl)amino]benzenesulfonamide (with isozyme CDK2); Homo sapiens [Anderson 2008]
- 0.000008 mM for PD183812 (CDK4); Homo sapiens [Leitch 2009]
- 0.0000081 mM for 4-[[4-amino-6-(cyclohexylmethoxy)-5-nitrosopyrimidin-2-yl]amino]-N-(tetrahydrofuran-2-ylmethyl)benzenesulfonamide (with isozyme CDK2); Homo sapiens [Marchetti 2007]
- 0.000009 mM for 3-isopropyl-5(R)-[1-(hydroxymethyl)propyl]amino-7-[4-(2-pyridyl)benzyl]amino-1(2)H-pyrazolo[4,3-d]pyrimidine (isoform CDK5, at pH 7.5, temperature not specified in the publication); Homo sapiens [Vymetalova 2016]
- 0.000009 mM for 3-isopropyl-5-(2-hydroxy-2-methylpropyl)amino-7-[4-(2-pyridyl)benzyl]amino-1(2)H-pyrazolo[4,3-d]pyrimidine (isoform CDK2, at pH 7.5, temperature not specified in the publication); Homo sapiens [Vymetalova 2016]
- 0.000009 mM for 6,8-dimethyl-N-(4-morpholin-4-ylphenyl)-5,6-dihydroimidazo[1',5':1,2]pyrido[3,4-d]pyrimidin-2-amine (with isozyme CDK2); Homo sapiens [Finlay 2008]
- 0.000009 mM for N-[5-(1,1-dioxidoisothiazolidin-2-yl)-1H-indazol-3-yl]-2-(4-hydroxyphenyl)acetamide (with isozyme CDK2); Homo sapiens [Lee 2008]
- 0.000009 mM for N-[5-(1,1-dioxidoisothiazolidin-2-yl)-1H-indazol-3-yl]-2-naphthalen-2-ylacetamide (with isozyme CDK2); Homo sapiens [Lee 2008]
- 0.000009 mM for purvalanol B (CDK2); Homo sapiens [Leitch 2009]
- 0.00001 mM for 2-[4-(dimethylamino)phenyl]-N-[5-(1,1-dioxidoisothiazolidin-2-yl)-1H-indazol-3-yl]acetamide (with isozyme CDK2); Homo sapiens [Lee 2008]
- 0.00001 mM for N-[5-(1,1-dioxidoisothiazolidin-2-yl)-1H-indazol-3-yl]-2-(3-methylphenyl)acetamide (with isozyme CDK2); Homo sapiens [Lee 2008]
- 0.00001 mM for N-[5-(1,1-dioxidoisothiazolidin-2-yl)-1H-indazol-3-yl]-2-[4-(methylsulfanyl)phenyl]acetamide (with isozyme CDK2); Homo sapiens [Lee 2008]
- 0.000011 mM for 4-[[4-(1,2-dimethyl-1H-imidazol-5-yl)pyrimidin-2-yl]amino]benzenesulfonamide (with isozyme CDK2); Homo sapiens [Anderson 2008]
- 0.000012 mM for 1-methyl-8-([1-[(4-methylpiperazin-1-yl)carbonyl]piperidin-4-yl]amino)-4,5-dihydro-1H-pyrazolo[4,3-h]quinazoline-3-carboxamide (pH 7.5, 30°C); Homo sapiens [Traquandi 2010]
- 0.000012 mM for 2-(4-chlorophenyl)-N-[5-(1,1-dioxidoisothiazolidin-2-yl)-1H-indazol-3-yl]acetamide (with isozyme CDK1); Homo sapiens [Lee 2008]
- 0.000012 mM for 2-(4-chlorophenyl)-N-[5-(1,1-dioxidoisothiazolidin-2-yl)-1H-indazol-3-yl]acetamide (with isozyme CDK2); Homo sapiens [Lee 2008]
- 0.000012 mM for 3-isopropyl-5-(2,3-dihydroxypropyl)amino-7-[4-(2-pyridyl)benzyl]amino-1(2)H-pyrazolo[4,3-d]pyrimidine (isoform CDK2, at pH 7.5, temperature not specified in the publication); Homo sapiens [Vymetalova 2016]
- 0.000012 mM for 4-[(4-imidazo[1,2-a]pyridin-3-ylpyrimidin-2-yl)amino]-N-(2-methoxyethyl)benzenesulfonamide (with isozyme CDK2); Homo sapiens [Anderson 2008]

References:
[Lawrie 1997] Lawrie, A.M.; Noble, M.E.; Tunnah, P.; Brown, N.R.; Johnson, L.N.; Endicott, J.A. Protein kinase inhibition by staurosporine revealed in details of the molecular interaction with CDK2 (1997), Nat. Struct. Biol., 4, 796-801.
[Russo 1998] Russo, A.A.; Tong, L.; Lee, J.O.; Jeffrey, P.D.; Pavletich, N.P. Structural basis for inhibition of the cyclin-dependent kinase Cdk6 by the tumour suppressor p16INK4a (1998), Nature, 395, 237-243.
[Bain 2003] Bain, J.; McLauchlan, H.; Elliott, M.; Cohen, P. The specificities of protein kinase inhibitors: an update (2003), Biochem. J., 371, 199-204.
[Hamdane 2003] Hamdane, M.; Sambo, A.V.; Delobel, P.; Begard, S.; Violleau, A.; Delacourte, A.; Bertrand, P.; Benavides, J.; Buee, L. Mitotic-like tau phosphorylation by p25-Cdk5 kinase complex (2003), J. Biol. Chem., 278, 34026-34034.
[Darios 2005] Darios, F.; Muriel, M.P.; Khondiker, M.E.; Brice, A.; Ruberg, M. Neurotoxic calcium transfer from endoplasmic reticulum to mitochondria is regulated by cyclin-dependent kinase 5-dependent phosphorylation of tau (2005), J. Neurosci., 25, 4159-4168.
[Bukczynska 2004] Bukczynska, P.; Klingler-Hoffmann, M.; Mitchelhill, K.I.; Lam, M.H.C.; Ciccomancini, M.; Tonks, N.K.; Sarcevic, B.; Kemp, B.E.; Tiganis, T. The T-cell protein tyrosine phosphatase is phosphorylated on Ser-304 by cyclin-dependent protein kinases in mitosis (2004), Biochem. J., 380, 939-949.
[Kesavapany 2004] Kesavapany, S.; Li, B.S.; Amin, N.; Zheng, Y.L.; Grant, P.; Pant, H.C. Neuronal cyclin-dependent kinase 5: role in nervous system function and its specific inhibition by the Cdk5 inhibitory peptide (2004), Biochim. Biophys. Acta, 1697, 143-153.
[Andres 2004] Andres, V. Control of vascular cell proliferation and migration by cyclin-dependent kinase signalling: new perspectives and therapeutic potential (2004), Cardiovasc. Res., 63, 11-21.
[Furet 2003] Furet, P. X-ray crystallographic studies of CDK2, a basis for cyclin-dependent kinase inhibitor design in anti-cancer drug research (2003), Curr. Med. Chem. Anticancer Agents, 3, 15-23.
[D'Angiolella 2003] D'Angiolella, V.; Mari, C.; Nocera, D.; Rametti, L.; Grieco, D. The spindle checkpoint requires cyclin-dependent kinase activity (2003), Genes Dev., 17, 2520-2525.
[Li 2003b] Li, B.S.; Ma, W.; Jaffe, H.; Zheng, Y.; Takahashi, S.; Zhang, L.; Kulkarni, A.B.; Pant, H.C. Cyclin-dependent kinase-5 is involved in neuregulin-dependent activation of phosphatidylinositol 3-kinase and Akt activity mediating neuronal survival (2003), J. Biol. Chem., 278, 35702-35709.
[Habran 2005] Habran, L.; Bontems, S.; Di Valentin, E.; Sadzot-Delvaux, C.; Piette, J. Varicella-Zoster Virus IE63 Protein Phosphorylation by Roscovitine-sensitive Cyclin-dependent Kinases Modulates Its Cellular Localization and Activity (2005), J. Biol. Chem., 280, 29135-29143.
[VanderWel 2005] VanderWel, S.N.; Harvey, P.J.; McNamara, D.J.; Repine, J.T.; Keller, P.R.; Quin, J.3rd.; Booth, R.J.; Elliott, W.L.; Dobrusin, E.M.; Fry, D.W.; Toogood, P.L. Pyrido[2,3-d]pyrimidin-7-ones as specific inhibitors of cyclin-dependent kinase 4 (2005), J. Med. Chem., 48, 2371-2387.
[Wei 2005] Wei, F.Y.; Tomizawa, K.; Ohshima, T.; Asada, A.; Saito, T.; Nguyen, C.; Bibb, J.A.; Ishiguro, K.; Kulkarni, A.B.; Pant, H.C.; Mikoshiba, K.; Matsui, H.; Hisanaga, S. Control of cyclin-dependent kinase 5 (Cdk5) activity by glutamatergic regulation of p35 stability (2005), J. Neurochem., 93, 502-512.
[Zhu 2005] Zhu, Y.S.; Saito, T.; Asada, A.; Maekawa, S.; Hisanaga, S. Activation of latent cyclin-dependent kinase 5 (Cdk5)-p35 complexes by membrane dissociation (2005), J. Neurochem., 94, 1535-1545.
[Davido 2003] Davido, D.J.; Von Zagorski, W.F.; Maul, G.G.; Schaffer, P.A. The differential requirement for cyclin-dependent kinase activities distinguishes two functions of herpes simplex virus type 1 ICP0 (2003), J. Virol., 77, 12603-12616.
[Sanchez 2003] Sanchez, V.; McElroy, A.K.; Spector, D.H. Mechanisms governing maintenance of Cdk1/cyclin B1 kinase activity in cells infected with human cytomegalovirus (2003), J. Virol., 77, 13214-13224.
[Sanchez 2004] Sanchez, V.; McElroy, A.K.; Yen, J.; Tamrakar, S.; Clark, C.L.; Schwartz, R.A.; Spector, D.H. Cyclin-dependent kinase activity is required at early times for accurate processing and accumulation of the human cytomegalovirus UL122-123 and UL37 immediate-early transcripts and at later times for virus production (2004), J. Virol., 78, 11219-11232.
[Narayanan 2005] Narayanan, R.; Adigun, A.A.; Edwards, D.P.; Weigel, N.L. Cyclin-dependent kinase activity is required for progesterone receptor function: novel role for cyclin A/Cdk2 as a progesterone receptor coactivator (2005), Mol. Cell. Biol., 25, 264-277.
[Zhen 2004] Zhen, X.; Goswami, S.; Abdali, S.A.; Gil, M.; Bakshi, K.; Friedman, E. Regulation of cyclin-dependent kinase 5 and calcium/calmodulin-dependent protein kinase II by phosphatidylinositol-linked dopamine receptor in rat brain (2004), Mol. Pharmacol., 66, 1500-1507.
[Hahn 2005] Hahn, C.M.; Kleinholz, H.; Koester, M.P.; Grieser, S.; Thelen, K.; Pollerberg, G.E. Role of cyclin-dependent kinase 5 and its activator P35 in local axon and growth cone stabilization (2005), Neuroscience, 134, 449-465.
[Hisanaga 2003] Hisanaga, S.; Saito, T. The regulation of cyclin-dependent kinase 5 activity through the metabolism of p35 or p39 Cdk5 activator (2003), Neurosignals, 12, 221-229.
[Yamaguchi 2003] Yamaguchi, M.; Kato, H.; Yoshida, S.; Yamamura, S.; Uchimiya, H.; Umeda, M. Control of in vitro organogenesis by cyclin-dependent kinase activities in plants (2003), Proc. Natl. Acad. Sci. USA, 100, 8019-8023.
[Fu 2004] Fu, A.K.; Fu, W.Y.; Ng, A.K.; Chien, W.W.; Ng, Y.P.; Wang, J.H.; Ip, N.Y. Cyclin-dependent kinase 5 phosphorylates signal transducer and activator of transcription 3 and regulates its transcriptional activity (2004), Proc. Natl. Acad. Sci. USA, 101, 6728-6733.
[Yang 2006] Yang, H.S.; Hinds, P.W. Phosphorylation of ezrin by cyclin-dependent kinase 5 induces the release of Rho GDP dissociation inhibitor to inhibit Rac1 activity in senescent cells (2006), Cancer Res., 66, 2708-2715.
[Strock 2006] Strock, C.J.; Park, J.I.; Nakakura, E.K.; Bova, G.S.; Isaacs, J.T.; Ball, D.W.; Nelkin, B.D. Cyclin-dependent kinase 5 activity controls cell motility and metastatic potential of prostate cancer cells (2006), Cancer Res., 66, 7509-7515.
[Bayart 2006] Bayart, E.; Dutertre, S.; Jaulin, C.; Guo, R.B.; Xi, X.G.; Amor-Gueret, M. The Bloom syndrome helicase is a substrate of the mitotic Cdc2 kinase (2006), Cell Cycle, 5, 1681-1686.
[Enders 2006] Enders, G.H.; Maude, S.L. Traffic safety for the cell: influence of cyclin-dependent kinase activity on genomic stability (2006), Gene, 371, 1-6.
[Avraham 2007] Avraham, E.; Rott, R.; Liani, E.; Szargel, R.; Engelender, S. Phosphorylation of Parkin by the cyclin-dependent kinase 5 at the linker region modulates its ubiquitin-ligase activity and aggregation (2007), J. Biol. Chem., 282, 12842-12850.
[Sanchez 2006] Sanchez, V.; Spector, D.H. Cyclin-dependent kinase activity is required for efficient expression and posttranslational modification of human cytomegalovirus proteins and for production of extracellular particles (2006), J. Virol., 80, 5886-5896.
[Kino 2007] Kino, T.; Ichijo, T.; Amin, N.D.; Kesavapany, S.; Wang, Y.; Kim, N.; Rao, S.; Player, A.; Zheng, Y.L.; Garabedian, M.J.; Kawasaki, E.; Pant, H.C.; Chrousos, G.P. Cyclin-dependent kinase 5 differentially regulates the transcriptional activity of the glucocorticoid receptor through phosphorylation: clinical implications for the nervous system response to glucocorticoids and stress (2007), Mol. Endocrinol., 21, 1552-1568.
[Kanungo 2007] Kanungo, J.; Li, B.S.; Goswami, M.; Zheng, Y.L.; Ramchandran, R.; Pant, H.C. Cloning and characterization of zebrafish (Danio rerio) cyclin-dependent kinase 5 (2007), Neurosci. Lett., 412, 233-238.
[Pareek 2006] Pareek, T.K.; Keller, J.; Kesavapany, S.; Pant, H.C.; Iadarola, M.J.; Brady, R.O.; Kulkarni, A.B. Cyclin-dependent kinase 5 activity regulates pain signaling (2006), Proc. Natl. Acad. Sci. USA, 103, 791-796.
[Shu 2007] Shu, F.; Lv, S.; Qin, Y.; Ma, X.; Wang, X.; Peng, X.; Luo, Y.; Xu, B.E.; Sun, X.; Wu, J. Functional characterization of human PFTK1 as a cyclin-dependent kinase (2007), Proc. Natl. Acad. Sci. USA, 104, 9248-9253.
[Moore 2007] Moore, N.L.; Narayanan, R.; Weigel, N.L. Cyclin dependent kinase 2 and the regulation of human progesterone receptor activity (2007), Steroids, 72, 202-209.
[Chen 2007] Chen, S.; Chen, L.; Le, N.T.; Zhao, C.; Sidduri, A.; Lou, J.P.; Michoud, C.; Portland, L.; Jackson, N.; Liu, J.J.; Konzelmann, F.; Chi, F.; Tovar, C.; Xiang, Q.; Chen, Y.; Wen, Y.; Vassilev, L.T. Synthesis and activity of quinolinyl-methylene-thiazolinones as potent and selective cyclin-dependent kinase 1 inhibitors (2007), Bioorg. Med. Chem. Lett., 17, 2134-2138.
[Lee 2008] Lee, J.; Choi, H.; Kim, K.H.; Jeong, S.; Park, J.W.; Baek, C.S.; Lee, S.H. Synthesis and biological evaluation of 3,5-diaminoindazoles as cyclin-dependent kinase inhibitors (2008), Bioorg. Med. Chem. Lett., 18, 2292-2295.
[Finlay 2008] Finlay, M.R.; Acton, D.G.; Andrews, D.M.; Barker, A.J.; Dennis, M.; Fisher, E.; Graham, M.A.; Green, C.P.; Heaton, D.W.; Karoutchi, G.; Loddick, S.A.; Morgentin, R.; Roberts, A.; Tucker, J.A.; Weir, H.M. Imidazole piperazines: SAR and development of a potent class of cyclin-dependent kinase inhibitors with a novel binding mode (2008), Bioorg. Med. Chem. Lett., 18, 4442-4446.
[Anderson 2008] Anderson, M.; Andrews, D.M.; Barker, A.J.; Brassington, C.A.; Breed, J.; Byth, K.F.; Culshaw, J.D.; Finlay, M.R.; Fisher, E.; McMiken, H.H.; Green, C.P.; Heaton, D.W.; Nash, I.A.; Newcombe, N.J.; Oakes, S.E.; Pauptit, R.A.; Roberts, A.; Stanway, J.J.; Thomas, A.P.; Tucker, J.A.; Walker, M.; Weir, H.M. Imidazoles: SAR and development of a potent class of cyclin-dependent kinase inhibitors (2008), Bioorg. Med. Chem. Lett., 18, 5487-5492.
[Saito 2007] Saito, T.; Konno, T.; Hosokawa, T.; Asada, A.; Ishiguro, K.; Hisanaga, S. p25/cyclin-dependent kinase 5 promotes the progression of cell death in nucleus of endoplasmic reticulum-stressed neurons (2007), J. Neurochem., 102, 133-140.
[Paoletti 2008] Paoletti, P.; Vila, I.; Rife, M.; Lizcano, J.M.; Alberch, J.; Gines, S. Dopaminergic and glutamatergic signaling crosstalk in Huntingtons disease neurodegeneration: the role of p25/cyclin-dependent kinase 5 (2008), J. Neurosci., 28, 10090-10101.
[Hsiao 2008] Hsiao, Y.H.; Chen, P.S.; Yeh, S.H.; Lin, C.H.; Gean, P.W. N-acetylcysteine prevents beta-amyloid toxicity by a stimulatory effect on p35/cyclin-dependent kinase 5 activity in cultured cortical neurons (2008), J. Neurosci. Res., 86, 2685-2695.
[Sanchez 2007] Sanchez, V.; Mahr, J.A.; Orazio, N.I.; Spector, D.H. Nuclear export of the human cytomegalovirus tegument protein pp65 requires cyclin-dependent kinase activity and the Crm1 exporter (2007), J. Virol., 81, 11730-11736.
[Lewis 2008] Lewis, A.E.; Rusten, M.; Hoivik, E.A.; Vikse, E.L.; Hansson, M.L.; Wallberg, A.E.; Bakke, M. Phosphorylation of steroidogenic factor 1 is mediated by cyclin-dependent kinase 7 (2008), Mol. Endocrinol., 22, 91-104.
[Marchetti 2007] Marchetti, F.; Sayle, K.L.; Bentley, J.; Clegg, W.; Curtin, N.J.; Endicott, J.A.; Golding, B.T.; Griffin, R.J.; Haggerty, K.; Harrington, R.W.; Mesguiche, V.; Newell, D.R.; Noble, M.E.; Parsons, R.J.; Pratt, D.J.; Wang, L.Z.; Hardcastle, I.R. Structure-based design of 2-arylamino-4-cyclohexylmethoxy-5-nitroso-6-aminopyrimidine inhibitors of cyclin-dependent kinase 2 (2007), Org. Biomol. Chem., 5, 1577-1585.
[Chen 2008b] Chen, H.; Van Duyne, R.; Zhang, N.; Kashanchi, F.; Zeng, C. A novel binding pocket of cyclin-dependent kinase 2 (2008), Proteins, 74, 122-132.
[Wang 2008a] Wang, S.; Fischer, P.M. Cyclin-dependent kinase 9: a key transcriptional regulator and potential drug target in oncology, virology and cardiology (2008), Trends Pharmacol. Sci., 29, 302-313.
[Chen 2009] Chen, R.; Wierda, W.G.; Chubb, S.; Hawtin, R.E.; Fox, J.A.; Keating, M.J.; Gandhi, V.; Plunkett, W. Mechanism of action of SNS-032, a novel cyclin-dependent kinase inhibitor, in chronic lymphocytic leukemia (2009), Blood, 113, 4637-4645.
[Leitch 2009] Leitch, A.E.; Haslett, C.; Rossi, A.G. Cyclin-dependent kinase inhibitor drugs as potential novel anti-inflammatory and pro-resolution agents (2009), Br. J. Pharmacol., 158, 1004-1016.
[Ali 2009] Ali, S.; Heathcote, D.A.; Kroll, S.H.; Jogalekar, A.S.; Scheiper, B.; Patel, H.; Brackow, J.; Siwicka, A.; Fuchter, M.J.; Periyasamy, M.; Tolhurst, R.S.; Kanneganti, S.K.; Snyder, J.P.; Liotta, D.C.; Aboagye, E.O.; Barrett, A.G.; Coombes, R.C. The development of a selective cyclin-dependent kinase inhibitor that shows antitumor activity (2009), Cancer Res., 69, 6208-6215.
[Uchiyama 2010] Uchiyama, H.; Sowa, Y.; Wakada, M.; Yogosawa, M.; Nakanishi, R.; Horinaka, M.; Shimazaki, C.; Taniwaki, M.; Sakai, T. Cyclin-dependent kinase inhibitor SU9516 enhances sensitivity to methotrexate in human T-cell leukemia Jurkat cells (2010), Cancer Sci., 101, 728-734.
[Jhou 2009] Jhou, R.S.; Sun, K.H.; Sun, G.H.; Wang, H.H.; Chang, C.I.; Huang, H.C.; Lu, S.Y.; Tang, S.J. Inhibition of cyclin-dependent kinases by olomoucine and roscovitine reduces lipopolysaccharide-induced inflammatory responses via down-regulation of nuclear factor kappaB (2009), Cell Prolif., 42, 141-149.
[Mohapatra 2009] Mohapatra, S.; Chu, B.; Zhao, X.; Djeu, J.; Cheng, J.Q.; Pledger, W.J. Apoptosis of metastatic prostate cancer cells by a combination of cyclin-dependent kinase and AKT inhibitors (2009), Int. J. Biochem. Cell Biol., 41, 595-602.
[Malmstroem 2012] Malmstroem, J.; Viklund, J.; Slivo, C.; Costa, A.; Maudet, M.; Sandelin, C.; Hiller, G.; Olsson, L.L.; Aagaard, A.; Geschwindner, S.; Xue, Y.; Vasaenge, M. Synthesis and structure-activity relationship of 4-(1,3-benzothiazol-2-yl)-thiophene-2-sulfonamides as cyclin-dependent kinase 5 (cdk5)/p25 inhibitors (2012), Bioorg. Med. Chem. Lett., 22, 5919-5923.
[Cuomo 2011] Cuomo, M.E.; Platt, G.M.; Pearl, L.H.; Mittnacht, S. Cyclin-cyclin-dependent kinase regulatory response is linked to substrate recognition (2011), J. Biol. Chem., 286, 9713-9725.
[Traquandi 2010] Traquandi, G.; Ciomei, M.; Ballinari, D.; Casale, E.; Colombo, N.; Croci, V.; Fiorentini, F.; Isacchi, A.; Longo, A.; Mercurio, C.; Panzeri, A.; Pastori, W.; Pevarello, P.; Volpi, D.; Roussel, P.; Vulpetti, A.; Brasca, M.G. Identification of potent pyrazolo[4,3-h]quinazoline-3-carboxamides as multi-cyclin-dependent kinase inhibitors (2010), J. Med. Chem., 53, 2171-2187.
[Hisanaga 2010] Hisanaga, S.; Endo, R. Regulation and role of cyclin-dependent kinase activity in neuronal survival and death (2010), J. Neurochem., 115, 1309-1321.
[Liberal 2012] Liberal, V.; Martinsson-Ahlzen, H.S.; Liberal, J.; Spruck, C.H.; Widschwendter, M.; McGowan, C.H.; Reed, S.I. Cyclin-dependent kinase subunit (Cks) 1 or Cks2 overexpression overrides the DNA damage response barrier triggered by activated oncoproteins (2012), Proc. Natl. Acad. Sci. USA, 109, 2754-2759.
[Chen 2013] Chen, N.; Yang, H.; Niu, J.; Liu, S. Determination of kinetic parameters and structure-activity relationships of ginsenosides as inhibitors of cyclin-dependent kinase 5/p25 using ultra-pressure liquid chromatography with triple quadrupole tandem mass spectrometry (2013), Rapid Commun. Mass Spectrom., 27, 985-992.
[Albert 2014] Albert, T.K.; Rigault, C.; Eickhoff, J.; Baumgart, K.; Antrecht, C.; Klebl, B.; Mittler, G.; Meisterernst, M. Characterization of molecular and cellular functions of the cyclin-dependent kinase CDK9 using a novel specific inhibitor (2014), Br. J. Pharmacol., 171, 55-68.
[Vymetalova 2016] Vymetalova, L.; Havlicek, L.; Sturc, A.; Skraskova, Z.; Jorda, R.; Pospisil, T.; Strnad, M.; Krystof, V. 5-Substituted 3-isopropyl-7-[4-(2-pyridyl)benzyl]amino-1(2)H-pyrazolo[4,3-d]pyrimidines with anti-proliferative activity as potent and selective inhibitors of cyclin-dependent kinases (2016), Eur. J. Med. Chem., 110, 291-301.
[Mbonye 2018] Mbonye, U.; Wang, B.; Gokulrangan, G.; Shi, W.; Yang, S.; Karn, J. Cyclin-dependent kinase 7 (CDK7)-mediated phosphorylation of the CDK9 activation loop promotes P-TEFb assembly with Tat and proviral HIV reactivation (2018), J. Biol. Chem., 293, 10009-10025 .